Text mining of the figure suggests these Homo sapiens genes: TYK2, JAK1, JAK2, JAK3, IRAK4

Caption: Anti-ageing mechanisms of metformin. Metformin impacts on mechanisms of ageing, preventing DNA damage and inflammation; it activates the AMP-activated protein kinase (AMPK) signalling pathway, blocking inflammatory-cytokine mediated DNA translation. It also prevents DNA damage from excess production of superoxide by directly decreasing ROS synthesis via reverse electron flux, and by inhibiting mTOR signalling pathways that result in superoxide production. IRAK4, IL-1 receptor-associated kinase 4; JAK, Janus kinase signalling pathway; , superoxide; PIKK, phosphatidylinositol 3-kinase
Paper: Metformin and ageing: improving ageing outcomes beyond glycaemic control. Willy Marcos Valencia, et al. Diabetologia. ;60(9):1630-1638. PMC5709209, F1
Pathway figure: Anti-ageing mechanisms of metformin
